Toll-like receptor signaling pathway triggered by inhibition of serpin A1 stimulates production of inflammatory cytokines by endometrial stromal cells
Toll-like receptor signaling pathway triggered by inhibition of serpin A1 stimulates production of inflammatory cytokines by endometrial stromal cells. Kazuya Kusama, et al. Front Endocrinol (Lausanne). 2022;13:966455. PMC9448891, F6

Diagram illustrating the effects of SERPINA1 knockdown on expression of inflammatory-related factors via TLR3/4 associated with endometriotic human endometrial stromal cells. SERPINA1 knockdown induces and activates TLR3 and TLR4 signaling, leading to production of inflammatory cytokines, of which IL-1β or IFN-β promote expression of inflammatory-related genes in an autocrine fashion.

Automatic matches of the figure's words to Homo sapiens gene names (unchecked): SERPINA1, STAT1, STAT2, TLR3, IRF3, IRF7, TLR4, MYD88, IRAK4, IRAK1, IL1B, IL6, CXCL8
Automatic matches of the figure's words to Mus musculus gene names (unchecked): Stat1, Stat2, Tlr3, Irf3, Irf7, Tlr4, Myd88, Irak4, Irak1, Il1b, Il6
